Automatic matches of the figure's words to Homo sapiens gene names (unchecked): SF1

Caption: Estrogen (E2) activates IGF-1R pathway in ACC cells. The phosphorylation of ER-α by mitogen-activated protein kinase (MAPK) pathway led to ER-α translocation into nucleus. Once there, ER-α induces cell proliferation through regulation of CCDN-1 expression. ER-α non-genomic signaling stimulates IGF-1R phosphorylation, leading to a ligand-independent activation of the IGF-1R pathway. Moreover, the phosphorylation of IGF-1R by ER-α leads to phosphorylation of cAMP-responsive element bindings (CREB) protein which regulates IGF-1R expression via binding to its promoter. IGF-1R, insulin-like growth factor-1 receptor.
Paper: The role of epithelial growth factors and insulin growth factors in the adrenal neoplasms. Anna Angelousi, et al. Ann Transl Med. 2018 Jun;6(12):253. PMC6046285, F2
Pathway figure: Estrogen (E2) activates IGF-1R pathway in adrenocortical carcinomas cells
